dTDP-D-olivose (cpd08720) in ModelSEED biochemistry

formula C16H24N2O14P2, charge -2, mass 530.0; SMILES Cc1cn([C@H]2C[C@H](O)[C@@H](COP(=O)([O-])OP(=O)([O-])O[C@@H]3C[C@@H](O)[C@H](O)[C@@H](C)O3)O2)c(=O)[nH]c1=O; InChIKey GLUZBIYLBPDBPE-XPGNYHPSSA-L

Synonyms: dTDP-2,6-dideoxy-D-glucose; dTDP-alpha-D-olivose

KEGG C11923; MetaCyc CPD-11916

Formed in:
- 2 H+ + dTDP-4-oxo-2,6-dideoxy-D-glucose <=> dTDP-D-olivose (rxn04307)
Consumed in:
- dTDP-D-olivose + Premithramycinone <=> H+ + dTDP + Premithramycin A1 (rxn13989, EC 2.4.1.-)
- dTDP-D-olivose + 100-1 <=> H+ + dTDP + Urdamycin B (rxn14030, EC 2.4.1.-)
- dTDP-D-olivose + Urdamycin G <=> H+ + dTDP + Urdamycin A (rxn14253, EC 2.4.1.-)
- dTDP-D-olivose + 104-2 + dTDP-beta-L-rhodinose <=> 2 H+ + 2 dTDP + 124-1 (rxn15634)
- dTDP-D-olivose + Urdamycinone F + 2 dTDP-beta-L-rhodinose <=> 3 H+ + 3 dTDP + Urdamycin F (rxn15635)
- dTDP-D-olivose + UWM6 => H+ + dTDP + C1'-C9-Glycosylated UWM6 (rxn16186, EC 2.4.1.-)
- dTDP-D-olivose + Premithramycin A3 => H+ + dTDP + 3A-Deolivosylpremithramycin B (rxn16192, EC 2.4.1.-)
- dTDP-D-olivose + 3A-Deolivosylpremithramycin B <=> H+ + dTDP + Premithramycin B (rxn16193, EC 2.4.1.-)
- NADP + dTDP-D-olivose <=> NADPH + H+ + dTDP-4-oxo-2,6-dideoxy-alpha-D-glucose (rxn23252, EC 1.1.1.-)
- dTDP-D-olivose => 2 H+ + dTDP-4-oxo-2,6-dideoxy-alpha-D-glucose (rxn39721)